Fatty Acid Degradation in Plasmodium cynomolgi strain B
Subsystem of iAM_Pc455, a genome-scale metabolic model of Plasmodium cynomolgi strain B. It holds 1 reaction and 6 genes.
The model file names no subsystems; reactions are grouped by the subsystem or pathway that their identifiers have in BiGG, VMH, KEGG or MetaCyc, so a group may be only a fragment of its pathway.

1. Fatty acid  CoA ligase  tetradecanoate (FACOAL140)
   ATP + CoA + Tetradecanoate (n-C14:0) → AMP + Diphosphate + Tetradecanoyl-CoA (n-C14:0CoA)  (cytosol)
   Genes: PCYB_041520 or PCYB_127620 or PCYB_113800 or PCYB_146450 or PCYB_115050 or PCYB_101650
   MetaNetX MNXR99145